MNXR148144: S-Adenosyl-L-methionine:unsaturated-phospholipid methyltransferase (methenylating)

Reaction: S-adenosyl-L-homocysteine + 2 H(+) + Phospholipid methylene fatty acid = S-adenosyl-L-methionine + Phospholipid olefinic fatty acid
Mass and charge balanced.
EC numbers: 2.1.1.16 (methylene-fatty-acyl-phospholipid synthase)

The same reaction in each source database:
- ModelSEED rxn06372 (S-Adenosyl-L-methionine:unsaturated-phospholipid methyltransferase (methenylating); (methenylating); R03410; S-Adenosyl-L-methionine:unsaturated-phospholipid methyltransferase): S-Adenosyl-L-methionine + Phospholipid olefinic fatty acid = S-Adenosyl-homocysteine + H+ + Phospholipid methylene fatty acid
